MNXR156785: Exchange of GluThr

Reaction: Glutamyl-Threonine (MNXM744720) [side 1] = Glutamyl-Threonine (MNXM744720) [side 2]
Mass and charge balanced. Transport between compartments.
Compounds:
- Glutamyl-Threonine (MNXM744720; biggM:gluthr), C9H15N2O6, charge -1, SMILES C[C@@H](O)[C@H](NC(=O)[C@H](N)CCC(=O)[O-])C(=O)O

The same reaction in each source database:
- BiGG EX_gluthr_e (Exchange of GluThr): Glutamyl-Threonine [model boundary] = Glutamyl-Threonine [extracellular]
